Gbx2 (MGI:MGI:95668)
Organism: Mus musculus
Type: Gene Ontology causal activity model

Annotated activities:
- Gbx2 has RNA polymerase II core promoter sequence-specific DNA binding; input Eef1a1 [direct assay: PMID 23144817]
- Gbx2 has RNA polymerase II transcription regulatory region sequence-specific DNA binding; input Robo1 [direct assay: PMID 23144817]
- Gbx2 has RNA polymerase II transcription regulatory region sequence-specific DNA binding; input Ush2a [direct assay: PMID 23144817]
- Gbx2 has RNA polymerase II transcription regulatory region sequence-specific DNA binding; input Pcdh15 [direct assay: PMID 23144817]
- Gbx2 has RNA polymerase II transcription regulatory region sequence-specific DNA binding; input Notch2 [direct assay: PMID 23144817]
- Gbx2 has RNA polymerase II-specific DNA-binding transcription factor binding; input Eef1a1 [direct assay: PMID 23144817]
- Gbx2 acts causally upstream of or within hindbrain development (results in development of rhombomere 5) [mutant phenotype: PMID 15829521]
- Gbx2 acts causally upstream of or within hindbrain development (results in development of midbrain) [mutant phenotype: PMID 16651541]
- Gbx2 acts causally upstream of or within tube morphogenesis [mutant phenotype: PMID 15996652]
- Gbx2 acts causally upstream of or within inner ear morphogenesis [mutant phenotype: PMID 15996652]
- Gbx2 acts causally upstream of or within neural crest cell migration (occurs in 4th branchial arch mesenchyme derived from neural crest; results in movement of migratory cranial neural crest cell) [mutant phenotype: PMID 19700621]
- Gbx2 acts causally upstream of or within hindbrain development (results in development of hindbrain venous system) [mutant phenotype: PMID 16651541]
- Gbx2 acts causally upstream of or within midbrain-hindbrain boundary development [mutant phenotype: PMID 16651541]
- Gbx2 acts causally upstream of or within hindbrain development (results in development of rhombomere 3) [mutant phenotype: PMID 15829521]
- Gbx2 acts causally upstream of or within thalamus development (results in development of diencephalon) [mutant phenotype: PMID 19279136]
- Gbx2 acts causally upstream of or within cerebellum development (results in development of midbrain) [mutant phenotype: PMID 16651541]
- Gbx2 acts causally upstream of or within autonomic nervous system development (results in development of glossopharyngeal ganglion) [mutant phenotype: PMID 15996652]
- Gbx2 acts causally upstream of or within hindbrain development (results in development of rhombomere 4) [mutant phenotype: PMID 15829521]
- Gbx2 acts causally upstream of or within rhombomere 2 development (results in development of rhombomere 2) [mutant phenotype: PMID 16651541]
- Gbx2 acts causally upstream of or within neural crest cell migration (occurs in embryo) [mutant phenotype: PMID 23144817]
- Gbx2 acts causally upstream of or within branching involved in blood vessel morphogenesis (occurs in 4th arch artery) [mutant phenotype: PMID 15996652]
- Gbx2 acts causally upstream of or within hindbrain development (results in development of rhombomere 1) [mutant phenotype: PMID 15829521]
- Gbx2 acts causally upstream of or within midbrain-hindbrain boundary morphogenesis [mutant phenotype: PMID 16651541]
- Gbx2 acts causally upstream of or within neural crest cell migration (occurs in 4th branchial arch mesenchyme derived from neural crest; results in movement of migratory neural crest cell) [mutant phenotype: PMID 15996652]
- Gbx2 acts causally upstream of or within cerebellar granule cell precursor proliferation [mutant phenotype: PMID 16651541]
- Gbx2 acts causally upstream of or within axon guidance [mutant phenotype: PMID 11967891]
- Gbx2 acts causally upstream of or within positive regulation of transcription by RNA polymerase II (input Eef1a1) [direct assay: PMID 23144817]
- Gbx2 acts causally upstream of or within cerebellar granule cell precursor proliferation (occurs in cerebellum primordium) [mutant phenotype: PMID 16651541]
- Gbx2 acts causally upstream of or within autonomic nervous system development (results in development of vagus ganglion) [mutant phenotype: PMID 15996652]
- Gbx2 acts causally upstream of or within forebrain neuron development (occurs in telencephalon; results in development of cholinergic neuron) [mutant phenotype: PMID 21048141]
- Gbx2 acts causally upstream of or within hindbrain development (results in development of rhombomere 6) [mutant phenotype: PMID 15829521]
- Gbx2 acts causally upstream of or within branching involved in blood vessel morphogenesis (occurs in 6th arch artery) [mutant phenotype: PMID 15996652]
- Gbx2 acts causally upstream of or within autonomic nervous system development (results in development of trigeminal ganglion) [mutant phenotype: PMID 15996652]
- Gbx2 acts causally upstream of or within cerebellum development (results in development of hindbrain venous system) [mutant phenotype: PMID 16651541]
- Gbx2 acts causally upstream of or within hindbrain development (results in development of rhombomere 2) [mutant phenotype: PMID 15829521]
Other statements:
- Gbx2 (located in nucleus) [direct assay: PMID 23144817]